Reactions with no subsystem in an unnamed organism (part 4 of 5)
Subsystem of iKS1317 (BioModels BIOMD0000001087), a genome-scale metabolic model of an unnamed organism. It holds 574 reactions and 365 genes.

303. acylphosphatase (C18:1), EC 3.6.1.7
   H2O + Octadecanoyl-phosphate (n-C18:1) => 2 H+ + octadecenoate (n-C18:1) + Phosphate  (cytoplasm)
   Genes: SC7A1.20

304. fatty-acid-CoA ligase (octadecenoate), EC 6.2.1.3
   ATP + Coenzyme A + octadecenoate (n-C18:1) => AMP + Octadecenoyl-CoA (n-C18:1CoA) + Diphosphate  (cytoplasm)
   Genes: SC2G5.17 or SC2G5.16 or SC6G10.04 or SCC24.15 or SCC77.28c or SCC46.05c or SCE36.03 or 2SC10A7.10 or StBAC16H6.18c or SC4B5.02c or SC6F7.21 or SC7A12.11 or SCO4503 or SCO6790

305. Triacylglycerol synthase (n-C18:1), EC 2.3.1.20
   1,2-Diacyl-sn-glycerol (dioctadec-11-enoyl, n-C18:1) + cis-octadec-11-enoyl-[acyl-carrier protein] (n-C18:1) => acyl carrier protein + Triacylglycerol (trioctadec-11-enoyl, n-C18:1)  (cytoplasm)

306. enoyl-[acyl-carrier-protein] reductase (NADPH) (n-C18:1), EC 1.3.1.10
   H+ + Nicotinamide adenine dinucleotide phosphate - reduced + trans-3-cis-11-vacceoyl-[acyl-carrier protein] => Nicotinamide adenine dinucleotide phosphate + cis-octadec-11-enoyl-[acyl-carrier protein] (n-C18:1)  (cytoplasm)
   Genes: SCO1814

307. acyl-(acyl carrier protein):phosphate acyltransferase (C16:1)
   H+ + cis-hexadec-9-enoyl-[acyl-carrier protein] (n-C16:1) + Phosphate => acyl carrier protein + Hexadecanoyl-phosphate (n-C16:1)  (cytoplasm)

308. acyl-phosphate:glycerol-3-phosphate acyltransferase (C16:1)
   Glycerol 3-phosphate + Hexadecanoyl-phosphate (n-C16:1) => 1-hexadec-9-enoyl-sn-glycerol 3-phosphate + H+ + Phosphate  (cytoplasm)

309. 1-hexadec-7-enoyl-sn-glycerol 3-phosphate O-acyltransferase (n-C16:1), EC 2.3.1.51
   1-hexadec-9-enoyl-sn-glycerol 3-phosphate + cis-hexadec-9-enoyl-[acyl-carrier protein] (n-C16:1) => acyl carrier protein + 1,2-dihexadec-9-enoyl-sn-glycerol 3-phosphate  (cytoplasm)
   Genes: SCM10.08c or 2SCG4.01 or 2SCG1.03 or SCL24.02 or 2SCI34.12c or SC6E10.16c

310. acylphosphatase (C16:1), EC 3.6.1.7
   H2O + Hexadecanoyl-phosphate (n-C16:1) => 2 H+ + Hexadecenoate (n-C16:1) + Phosphate  (cytoplasm)
   Genes: SC7A1.20

311. fatty-acid-CoA ligase (hexadecenoate), EC 6.2.1.3
   ATP + Coenzyme A + Hexadecenoate (n-C16:1) => AMP + Hexadecenoyl-CoA (n-C16:1CoA) + Diphosphate  (cytoplasm)
   Genes: SC2G5.17 or SC2G5.16 or SC6G10.04 or SCC24.15 or SCC77.28c or SCC46.05c or SCE36.03 or 2SC10A7.10 or StBAC16H6.18c or SC4B5.02c or SC6F7.21 or SC7A12.11 or SCO4503 or SCO6790

312. fatty-acid-CoA thioesterase (hexadecenoate)
   H2O + Hexadecenoyl-CoA (n-C16:1CoA) => Coenzyme A + H+ + Hexadecenoate (n-C16:1)  (cytoplasm)
   Genes: SCG8A.07 or SCO2773

313. 3-cis-2-trans-enoyl-CoA isomerase, EC 5.3.3.8
   Hexadecenoyl-CoA (n-C16:1CoA) <=> trans-Hexadec-2-enoyl-CoA  (cytoplasm)
   Genes: SC5F2A.15

314. Triacylglycerol synthase (n-C16:1), EC 2.3.1.20
   1,2-Diacyl-sn-glycerol (dihexadec-9-enoyl, n-C16:1) + cis-hexadec-9-enoyl-[acyl-carrier protein] (n-C16:1) => acyl carrier protein + Triacylglycerol (trihexadec-9-enoyl, n-C16:1)  (cytoplasm)

315. enoyl-[acyl-carrier-protein] reductase (NADPH) (n-C16:1), EC 1.3.1.10
   H+ + Nicotinamide adenine dinucleotide phosphate - reduced + trans-3-cis-9-palmitoleoyl-[acyl-carrier protein] => cis-hexadec-9-enoyl-[acyl-carrier protein] (n-C16:1) + Nicotinamide adenine dinucleotide phosphate  (cytoplasm)
   Genes: SCO1814

316. acyl-(acyl carrier protein):phosphate acyltransferase (C14:1)
   H+ + Phosphate + cis-tetradec-7-enoyl-[acyl-carrier protein] (n-C14:1) => acyl carrier protein + Tetradecanoyl-phosphate (n-C14:1)  (cytoplasm)

317. acyl-phosphate:glycerol-3-phosphate acyltransferase (C14:1)
   Glycerol 3-phosphate + Tetradecanoyl-phosphate (n-C14:1) => 1-tetradec-7-enoyl-sn-glycerol 3-phosphate + H+ + Phosphate  (cytoplasm)

318. 1-tetradec-7-enoyl-sn-glycerol 3-phosphate O-acyltransferase (n-C14:1), EC 2.3.1.51
   1-tetradec-7-enoyl-sn-glycerol 3-phosphate + cis-tetradec-7-enoyl-[acyl-carrier protein] (n-C14:1) => acyl carrier protein + 1,2-ditetradec-7-enoyl-sn-glycerol 3-phosphate  (cytoplasm)
   Genes: SCM10.08c or 2SCG4.01 or 2SCG1.03 or SCL24.02 or 2SCI34.12c or SC6E10.16c

319. acylphosphatase (C14:1), EC 3.6.1.7
   H2O + Tetradecanoyl-phosphate (n-C14:1) => 2 H+ + Phosphate + tetradecenoate (n-C14:1)  (cytoplasm)
   Genes: SC7A1.20

320. fatty-acid-CoA ligase (tetradecenoate), EC 6.2.1.3
   ATP + Coenzyme A + tetradecenoate (n-C14:1) => AMP + Diphosphate + Tetradecenoyl-CoA (n-C14:1CoA)  (cytoplasm)
   Genes: SC2G5.17 or SC2G5.16 or SC6G10.04 or SCC24.15 or SCC77.28c or SCC46.05c or SCE36.03 or 2SC10A7.10 or StBAC16H6.18c or SC4B5.02c or SC6F7.21 or SC7A12.11 or SCO4503 or SCO6790

321. fatty-acid-CoA thioesterase (tetradecenoate)
   H2O + Tetradecenoyl-CoA (n-C14:1CoA) => Coenzyme A + H+ + tetradecenoate (n-C14:1)  (cytoplasm)
   Genes: SCG8A.07 or SCO2773

322. 3-cis-2-trans-enoyl-CoA isomerase, EC 5.3.3.8
   Tetradecenoyl-CoA (n-C14:1CoA) <=> trans-Tetradec-2-enoyl-CoA  (cytoplasm)
   Genes: SC5F2A.15

323. Triacylglycerol synthase (n-C14:1), EC 2.3.1.20
   1,2-Diacyl-sn-glycerol (ditetradec-7-enoyl, n-C14:1) + cis-tetradec-7-enoyl-[acyl-carrier protein] (n-C14:1) => acyl carrier protein + Triacylglycerol (tritetradec-7-enoyl, n-C14:1)  (cytoplasm)

324. enoyl-[acyl-carrier-protein] reductase (NADPH) (n-C14:1), EC 1.3.1.10
   H+ + Nicotinamide adenine dinucleotide phosphate - reduced + trans-3-cis-7-myristoleoyl-[acyl-carrier protein] => Nicotinamide adenine dinucleotide phosphate + cis-tetradec-7-enoyl-[acyl-carrier protein] (n-C14:1)  (cytoplasm)
   Genes: SCO1814

325. enoyl-[acyl-carrier-protein] reductase (NADPH) (n-C12:1), EC 1.3.1.10
   H+ + Nicotinamide adenine dinucleotide phosphate - reduced + trans-3-cis-5-dodecenoyl-[acyl-carrier protein] => cis-dodec-5-enoyl-[acyl-carrier protein] (n-C12:1) + Nicotinamide adenine dinucleotide phosphate  (cytoplasm)
   Genes: SCO1814

326. Citrate lyase, EC 4.1.3.6
   Citrate => Acetate + Oxaloacetate  (cytoplasm)
   Genes: SC4G6.02 or SC9C7.07c

327. 4-amino-5-hydroxymethyl-2-methylpyrimidine synthetase
   5-amino-1-(5-phospho-D-ribosyl)imidazole + 2 H+ => 4-Amino-5-hydroxymethyl-2-methylpyrimidine + Glycolaldehyde + Phosphate  (cytoplasm)
   Genes: SCO3928

328. hydroxymethylpyrimidine kinase (CTP), EC 2.7.1.49
   4-Amino-5-hydroxymethyl-2-methylpyrimidine + CTP => 4-Amino-2-methyl-5-phosphomethylpyrimidine + CDP + H+  (cytoplasm)
   Genes: SC7A1.07

329. hydroxymethylpyrimidine kinase (UTP), EC 2.7.1.49
   4-Amino-5-hydroxymethyl-2-methylpyrimidine + UTP => 4-Amino-2-methyl-5-phosphomethylpyrimidine + H+ + UDP  (cytoplasm)
   Genes: SC7A1.07

330. hydroxymethylpyrimidine kinase (GTP), EC 2.7.1.49
   4-Amino-5-hydroxymethyl-2-methylpyrimidine + GTP => 4-Amino-2-methyl-5-phosphomethylpyrimidine + GDP + H+  (cytoplasm)
   Genes: SC7A1.07

331. L-aspartate oxidase, EC 1.5.99
   L-Aspartate + Fumarate => Iminoaspartate + Succinate  (cytoplasm)
   Genes: SCO3382

332. chorismate futalosine-lyase
   chorismate + H+ + Inosine + Phosphoenolpyruvate => CO2 + futalosine + H2O + Phosphate + Pyruvate  (cytoplasm)
   Genes: SCD35.13

333. pyruvate dehydrogenase, EC 2.3.1.12
   Coenzyme A + Nicotinamide adenine dinucleotide + Pyruvate => Acetyl-CoA + CO2 + Nicotinamide adenine dinucleotide - reduced  (cytoplasm)
   Genes: (SCO2183 or aceE or aceE or (2SCG18.16c and 2SCG18.17c)) and (SCO3815 or SCO3829) and (SCM1.17c or SCO2180 or SCK13.11)

334. pyruvate oxidase, EC 1.2.2.2
   Flavin adenine dinucleotide oxidized + H2O + Pyruvate => Acetate + CO2 + Flavin adenine dinucleotide reduced  (cytoplasm)
   Genes: SC1A9.19 or SC6D11.08

335. pyruvate dehydrogenase (acetyl-transferring), EC 1.2.4.1
   H+ + lipoamide + Pyruvate => S-Acetyldihydrolipoamide + CO2  (cytoplasm)
   Genes: SCO2183 or aceE or aceE or 2SCG18.16c or 2SCG18.17c or SCO3816 or SCO3817 or SCO3830 or SCO3831

336. 3-mercaptopyruvate:cyanide sulfurtransferase, EC 2.8.1.2
   Hydrogen cyanide + Mercaptopyruvate <=> Pyruvate + Thiocyanate  (cytoplasm)
   Genes: SCO4164 or SCO5854

337. cobalt-precorrin-6A reductase, EC 1.3.1.54
   cobalt-precorrin 6 + H+ + Nicotinamide adenine dinucleotide phosphate - reduced => cobalt-dihydro-precorrin 6 + Nicotinamide adenine dinucleotide phosphate  (cytoplasm)
   Genes: SCO3283

338. cyclic pyranopterin monophosphate synthase, EC 4.1.99.18
   GTP + H2O => cyclic pyranopterin monophosphate + Diphosphate  (cytoplasm)
   Genes: moaA and moaC

339. molybdopterin synthase
   cyclic pyranopterin monophosphate + Cu2+ + 2 MoaD Protein with thiocarboxylate => 5 H+ + 2 MoaD Protein with carboxylate + molybdopterin  (cytoplasm)
   Genes: 2SC3B6.25

340. molybdopterin synthase sulfurylase
   ATP + H+ + MoaD Protein with carboxylate => MoaD Protein with bound AMP + Diphosphate  (cytoplasm)
   Genes: 2SC3B6.02

341. MoaD sulfuration (nadh, assumed)
   [Enzyme]-S-sulfanylcysteine + MoaD Protein with bound AMP + Nicotinamide adenine dinucleotide - reduced => AMP + [Enzyme]-cysteine + MoaD Protein with thiocarboxylate + Nicotinamide adenine dinucleotide  (cytoplasm)
   Genes: SC2A11.20 and 2SC3B6.25

342. molybdopterin adenylyltransferase, EC 2.7.7.75
   ATP + H+ + molybdopterin => Adenylated molybdopterin + Diphosphate  (cytoplasm)
   Genes: moaB

343. bis-molybdenum cofactor synthase
   molybdenum cofactor + Adenylated molybdopterin => AMP + bis-molybdenum cofactor + Cu2+  (cytoplasm)
   Genes: moeA or SCGD3.28c

344. bis-molybdopterin guanine dinucleotide synthase (single GDP)
   bis-molybdenum cofactor + GTP + H+ => bis-molybdopterin mono-guanine dinucleotide + Diphosphate  (cytoplasm)
   Genes: SCGD3.29c

345. bis-molybdopterin guanine dinucleotide synthase
   bis-molybdopterin mono-guanine dinucleotide + GTP + H+ => bis-molybdopterin guanine dinucleotide + Diphosphate  (cytoplasm)
   Genes: SCGD3.29c

346. tungsten bispterin cofactor synthase
   Adenylated molybdopterin + tungsten binding cofactor => AMP + tungsten bispterin cofactor + Cu2+  (cytoplasm)
   Genes: moeA or SCGD3.28c

347. tungsten bispterin guanine dinucleotide synthase (single GDP)
   tungsten bispterin cofactor + GTP + H+ => tungsten bispterin cofactor mono-guanine dinucleotide + Diphosphate  (cytoplasm)
   Genes: SCGD3.29c

348. tungsten bispterin guanine dinucleotide synthase
   tungsten bispterin cofactor mono-guanine dinucleotide + GTP + H+ => tungsten bispterin cofactor guanine dinucleotide + Diphosphate  (cytoplasm)
   Genes: SCGD3.29c

349. molybdenum cofactor synthase, EC 2.10.1.1
   2 H+ + Molybdate + Adenylated molybdopterin => AMP + Cu2+ + H2O + molybdenum cofactor  (cytoplasm)
   Genes: moeA or SCGD3.28c

350. molybdopterin guanine dinucleotide synthase
   GTP + H+ + molybdenum cofactor => molybdopterin guanine dinucleotide + Diphosphate  (cytoplasm)
   Genes: SCGD3.29c

351. tungsten pterin cofactor synthase
   2 H+ + Adenylated molybdopterin + Tungstate => AMP + Cu2+ + H2O + tungsten binding cofactor  (cytoplasm)
   Genes: moeA or SCGD3.28c

352. Cob(II)yrinate a,c-diamide synthase (glutamine-hydrolysing), EC 6.3.5.11
   2 ATP + Cobyrinic acid + 2 L-Glutamine + H2O => 2 ADP + Cob(II)yrinate a,c diamide + 2 L-Glutamate + H+ + Diphosphate  (cytoplasm)
   Genes: cobB

353. cob(II)yrinic acid a,c-diamide reductase
   2 Cob(II)yrinate a,c diamide + Nicotinamide adenine dinucleotide - reduced => 2 Cob(I)yrinate a,c diamide + H+ + Nicotinamide adenine dinucleotide  (cytoplasm)

354. 4-hydroxyphenylglycine aminotransferase
   4-Hydroxyphenylglyoxylate + L-Glutamate <=> L-4-Hydroxyphenylglycine + 2-Oxoglutarate  (cytoplasm)
   Genes: SCO3227

355. 2-Oxogluterate dehydrogenase, EC 1.2.4.2, 1.8.1.4, 2.3.1.61
   2-Oxoglutarate + Coenzyme A + Nicotinamide adenine dinucleotide => CO2 + Nicotinamide adenine dinucleotide - reduced + Succinyl-CoA  (cytoplasm)
   Genes: kgd and (SCO2181 or SC4B10.24c or SCO1268) and (SCM1.17c or SCO2180 or SCK13.11)

356. 2-Oxogluterate dehydrogenase (NADP via ferredoxin)
   2-Oxoglutarate + Coenzyme A + Nicotinamide adenine dinucleotide phosphate => CO2 + Nicotinamide adenine dinucleotide phosphate - reduced + Succinyl-CoA  (cytoplasm)
   Genes: ((SCD20.12c and SCD20.13c) or (SCAH10.34c and SCAH10.35c)) and SCF15.02

357. Cadaverine aminotranferase
   1,5-Diaminopentane + 2-Oxoglutarate => L-Glutamate + H2O + H+ + Piperideine  (cytoplasm)

358. glutamate-3-methyltransferase
   5-Methyltetrahydrofolate + L-Glutamate => H+ + L-3-methylglutamic acid + 5,6,7,8-Tetrahydrofolate  (cytoplasm)
   Genes: SCE8.08c

359. UDP-N-acetylmuramoylalanine--D-glutamate ligase, EC 6.3.2.9
   ATP + L-Glutamate + UDP-N-acetylmuramoyl-L-alanine => ADP + H+ + Phosphate + UDP-N-acetylmuramoyl-L-alanyl-D-glutamate  (cytoplasm)
   Genes: murD

360. malonyl-[acyl-carrier protein]:L-glutamine amido-ligase (AMP-forming)
   ATP + L-Glutamine + H2O + Malonyl-[acyl-carrier protein] <=> AMP + L-Glutamate + 2 H+ + Malonamoyl-[acyl-carrier protein] + Diphosphate  (cytoplasm)

361. Piperideine dehydrogenase, EC 1.5.1
   2 H2O + Nicotinamide adenine dinucleotide + Piperideine => 5-Aminopentanoate + H+ + Nicotinamide adenine dinucleotide - reduced  (cytoplasm)

362. de-hypoxanthine futalosine synthase
   de-Hypoxanthine futalosine + Nicotinamide adenine dinucleotide => Cyclic de-hypoxanthine futalosine + H+ + Nicotinamide adenine dinucleotide - reduced  (cytoplasm)
   Genes: SCD16A.33c

363. 1,4-dihydroxy-6-naphthoate synthase
   Cyclic de-hypoxanthine futalosine => 1,4-Dihydroxy-6-naphthoate + D-Glyceraldehyde  (cytoplasm)
   Genes: SCD12A.09c

364. 1,4-dihydroxynaphthoate isomerization (hypothetical reaction)
   1,4-Dihydroxy-6-naphthoate => 1,4-Dihydroxy-2-naphthoate  (cytoplasm)

365. 1,4-dihydroxy-2-naphthoate nonaprenyltransferase
   1,4-Dihydroxy-2-naphthoate + H+ + all-trans-Nonaprenyl diphosphate => Demethylmenaquinol + CO2 + Diphosphate  (cytoplasm)

366. S-adenosylmethione:2-demthylmenaquinole methyltransferase (menaquinone 9), EC 2.1.1.163
   Demethylmenaquinol + S-Adenosyl-L-methionine => S-Adenosyl-L-homocysteine + H+ + Menaquinol 9  (cytoplasm)
   Genes: ubiE or SC7H1.10

367. fumarate reductase (menaquione-9), EC 1.3.99.1
   Fumarate + Menaquinol 9 => Menaquinone 9 + Succinate  (cytoplasm)
   Genes: sdhA and SCM10.10c and SCM10.12c

368. Glycolate oxidase
   Glycolate + Menaquinone 9 => Glyoxylate + Menaquinol 9  (cytoplasm)
   Genes: SCE19A.25c

369. quinol monooxygenase (menaquinol 9)
   Menaquinol 9 + 2 O2 => 2 H+ + Menaquinone 9 + 2 Superoxide anion  (cytoplasm)
   Genes: none (spontaneous)

370. 4-hydroxymandelate oxidase
   (S)-4-Hydroxymandelate + Menaquinone 9 => 4-Hydroxyphenylglyoxylate + Menaquinol 9  (cytoplasm)
   Genes: SCE63.05

371. glycerol-3-phosphate dehydrogenase (menaquinone-9), EC 1.1.99.5
   Glycerol 3-phosphate + Menaquinone 9 => Dihydroxyacetone phosphate + Menaquinol 9  (cytoplasm)
   Genes: SCO0670 or SCI52.03 or SCD63.06 or (SC8F11.31 and SC8F11.32)

372. Pyridoxal 5-phosphate synthase
   Dihydroxyacetone phosphate + L-Glutamine + D-Ribulose 5-phosphate => L-Glutamate + 3 H2O + H+ + Phosphate + Pyridoxal 5'-phosphate  (cytoplasm)
   Genes: SCL2.12c and SCL2.13c

373. alanine transaminase
   L-Alanine + Pyridoxal 5'-phosphate => Pyridoxamine 5'-phosphate + Pyruvate  (cytoplasm)
   Genes: 2SCG4.03c or glyA or glyA or SCO5364

374. L-Lactate dehydrogenase (menaquinone), EC 1.1.2.3
   L-Lactate + Menaquinone 9 => Menaquinol 9 + Pyruvate  (cytoplasm)
   Genes: SCF81.22 or (SCF43A.05 and SCF43A.06 and SCF43A.07)

375. dihydroorotic acid (menaquinone-9), EC 1.3.3.1
   (S)-Dihydroorotate + Menaquinone 9 => Menaquinol 9 + Orotate  (cytoplasm)
   Genes: SCO1482

376. Butyryl-CoA dehydrogenase, EC 1.3.99.3
   Isovaleryl-CoA + Menaquinone 9 => 3-Methylbut-2-enoyl-CoA + Menaquinol 9  (cytoplasm)
   Genes: SCI30A.11 or SCO2774 or SCO6787

377. Butyryl-CoA dehydrogenase, EC 1.3.99.3
   Isobutyryl-CoA + Menaquinone 9 => 2-Methylprop-2-enoyl-CoA + Menaquinol 9  (cytoplasm)
   Genes: SCI30A.11 or SCO2774 or SCO6787

378. L-aspartate oxidase, EC 1.4.3.16
   L-Aspartate + Menaquinone 9 => Iminoaspartate + Menaquinol 9  (cytoplasm)
   Genes: SCO3382

379. superoxide dismutase, EC 1.15.1.1
   2 H+ + 2 Superoxide anion => Hydrogen peroxide + O2  (cytoplasm)
   Genes: SCO0999 or SCO2633 or SCO5254

380. Dihydroneopterin epimerase
   Dihydroneopterin <=> Dihydromonapterin  (cytoplasm)
   Genes: SCO3400

381. 5,6-dimethylbenzimidazole synthase, EC 1.14.99.40
   Reduced FMN + O2 => Dialuric acid + 5,6-Dimethylbenzimidazole + D-Erythrose 4-phosphate  (cytoplasm)

382. 1-Deoxy-D-xylulose kinase, EC 2.7.1
   ATP + 1-deoxy-D-xylulose => ADP + 1-deoxy-D-xylulose 5-phosphate + H+  (cytoplasm)
   Genes: SCO1170 or SCO2462

383. thiazole phosphate synthesis
   ATP + dehydroglycine + 1-deoxy-D-xylulose 5-phosphate + H+ + [Enzyme]-S-sulfanylcysteine + Nicotinamide adenine dinucleotide phosphate - reduced => 4-Methyl-5-(2-phosphoethyl)-thiazole + AMP + CO2 + 2 H2O + [Enzyme]-cysteine + Nicotinamide adenine dinucleotide phosphate + Diphosphate  (cytoplasm)
   Genes: SC2A11.20 and SC6E10.02

384. GDP diphosphokinase, EC 2.7.6.5
   ATP + GDP => AMP + H+ + Guanosine 3',5'-bis(diphosphate)  (cytoplasm)
   Genes: SCO1513 or SC4H2.15

385. guanosine 3'-diphosphate 5'-triphosphate 3'-diphosphatase, EC 3.1.7.2
   Guanosine 3'-diphosphate 5'-triphosphate + H2O => GTP + Diphosphate  (cytoplasm)
   Genes: SCO1513 or SC4H2.15

386. geranylgeranyltranstransferase, EC 2.5.1.81
   Geranylgeranyl diphosphate + Isopentenyl diphosphate => all-trans-Pentaprenyl diphosphate + Diphosphate  (cytoplasm)
   Genes: SCD20.01

387. trans-pentaprenyltranstransferase, EC 2.5.1.-
   Isopentenyl diphosphate + all-trans-Pentaprenyl diphosphate => all-trans-Hexaprenyl diphosphate + Diphosphate  (cytoplasm)
   Genes: SCD20.01

388. trans-hexaprenyltranstransferase, EC 2.5.1.-
   all-trans-Hexaprenyl diphosphate + Isopentenyl diphosphate => all-trans-Heptaprenyl diphosphate + Diphosphate  (cytoplasm)
   Genes: SCD20.01

389. trans-hexaprenyltranstransferase, EC 2.5.1.30
   all-trans-Heptaprenyl diphosphate + Isopentenyl diphosphate => all-trans-Octaprenyl diphosphate + Diphosphate  (cytoplasm)
   Genes: SCD20.01

390. trans-octaprenyltranstransferase, EC 2.5.1.11
   Isopentenyl diphosphate + all-trans-Octaprenyl diphosphate => all-trans-Nonaprenyl diphosphate + Diphosphate  (cytoplasm)
   Genes: SCD20.01

391. GTP cyclohydrolase I, EC 3.5.4.16
   GTP + H2O => 2-Amino-4-hydroxy-6-(erythro-1,2,3-trihydroxypropyl)dihydropteridine triphosphate + Formate + H+  (cytoplasm)
   Genes: folE

392. GTP cyclohydrolase III (2a5farapp)
   GTP + 2 H2O => 2-Amino-5-formylamino-6-(5-phospho-D-ribosylamino)pyrimidin-4(3H)-one + H+ + Diphosphate  (cytoplasm)
   Genes: SCO6655

393. hydrogenobyrinic acid a,c-diamide synthase (glutamine-hydrolysing), EC 6.3.5.9
   2 ATP + 2 L-Glutamine + H2O + Hydrogenobyrinate => 2 ADP + 2 L-Glutamate + 2 H+ + Hydrogenobyrinate a,c diamide + Diphosphate  (cytoplasm)
   Genes: cobB

394. Heme A synthase, EC 1.3
   H2O + Heme O => 4 H+ + Heme A  (cytoplasm)
   Genes: SCC22.12

395. 1L-myo-inositol 2-Acetamido-2-deoxy-D-glucopyranoside synthesis (UDP-GlcNAc)
   H2O + 1L-myo-Inositol 1-phosphate + UDP-N-acetyl-D-glucosamine => H+ + 1-O-[2-(Acetylamino)-2-deoxy-alpha-D-glucopyranosyl]-D-myo-Inositol + Phosphate + UDP  (cytoplasm)
   Genes: 2SCD46.18

396. 1L-myo-inositol 2-Acetamido-2-deoxy-D-glucopyranoside deacetylase, EC 3.5.1.103
   H2O + 1-O-[2-(Acetylamino)-2-deoxy-alpha-D-glucopyranosyl]-D-myo-Inositol => Acetate + 1-O-(2-Amino-2-deoxy-alpha-D-glucopyranosyl)-1D-myo-inositol  (cytoplasm)
   Genes: SC9E12.11 or 2SCK31.27

397. cys-1L-myo-inositol 2-deoxy-D-glucopyranoside synthase, EC 6.3.1.13
   ATP + L-Cysteine + 1-O-(2-Amino-2-deoxy-alpha-D-glucopyranosyl)-1D-myo-inositol => AMP + 1-O-[2-(L-Cysteinamido)-2-deoxy-alpha-D-glucopyranosyl]-1D-myo-inositol + 2 H+ + Diphosphate  (cytoplasm)
   Genes: cysS

398. Malonyl-[ACP] methyltransferase
   S-Adenosyl-L-methionine + Malonyl-[acyl-carrier protein] => S-Adenosyl-L-homocysteine + Malonyl-[acyl-carrier protein] methyl ester  (cytoplasm)

399. 3-Oxo-glutaryl-[ACP] methyl ester synthase
   H+ + Malonyl-[acyl-carrier protein] + Malonyl-[acyl-carrier protein] methyl ester => acyl carrier protein + CO2 + 3-Oxo-glutaryl-[acyl-carrier protein] methyl ester  (cytoplasm)
   Genes: SCO0548 or SCO2390 or SCO1266 or SCO3248

400. 3-Oxo-glutaryl-[ACP] methyl ester reductase, EC 1.1.1.100
   H+ + Nicotinamide adenine dinucleotide phosphate - reduced + 3-Oxo-glutaryl-[acyl-carrier protein] methyl ester => 3-Hydroxyglutaryl-[acyl-carrier protein] methyl ester + Nicotinamide adenine dinucleotide phosphate  (cytoplasm)
   Genes: fabG or fabG or SCO1346 or SCO1815 or SCI8.16 or fabG or SCD31.06

401. 3-Oxo-pimeloyl-[ACP] methyl ester synthase, EC 2.3.1.179
   Glutaryl-[acyl-carrier protein] methyl ester + H+ + Malonyl-[acyl-carrier protein] => acyl carrier protein + CO2 + 3-Oxo-pimeloyl-[acyl-carrier protein] methyl ester  (cytoplasm)
   Genes: SCO0548 or SCO2390 or SCO1266 or SCO3248

402. 3-Oxo-pimeloyl-[ACP] methyl ester reductase, EC 1.1.1.100
   H+ + Nicotinamide adenine dinucleotide phosphate - reduced + 3-Oxo-pimeloyl-[acyl-carrier protein] methyl ester => 3-Hydroxypimeloyl-[acyl-carrier protein] methyl ester + Nicotinamide adenine dinucleotide phosphate  (cytoplasm)
   Genes: fabG or fabG or SCO1346 or SCO1815 or SCI8.16 or fabG or SCD31.06

403. protoporphyrinogen oxidase (aerobic), EC 1.3.3.4
   1.5 O2 + Protoporphyrinogen IX => 3 H2O + Protoporphyrin  (cytoplasm)
   Genes: SCO6041

404. tyrosine lyase, EC 4.1.99.19
   S-Adenosyl-L-methionine + Nicotinamide adenine dinucleotide phosphate - reduced + L-Tyrosine => p-Cresol + 5'-Deoxyadenosine + dehydroglycine + H+ + L-Methionine + Nicotinamide adenine dinucleotide phosphate  (cytoplasm)
   Genes: thiG

405. 5'-deoxyadenosine nuclosidase
   5'-Deoxyadenosine + H2O => 5'-deoxyribose + Adenine  (cytoplasm)

406. methionine oxidation (spontaneous)
   Hydrogen peroxide + L-Methionine => H2O + L-Methionine Sulfoxide  (cytoplasm)
   Genes: none (spontaneous)

407. methionine oxidation 2 (spontaneous)
   Hydrogen peroxide + L-Methionine => H2O + L-methionine-R-sulfoxide  (cytoplasm)
   Genes: none (spontaneous)

408. L-methionine-R-sulfoxide reductase, EC 1.8.4.14
   L-methionine-R-sulfoxide + Reduced thioredoxin => H2O + L-Methionine + Oxidized thioredoxin  (cytoplasm)
   Genes: SC9B1.08 and (SCO0885 or SCO3889 or SCO5419 or SCO5438)

409. Ectoine hydroxylase
   L-ectoine + H+ + Nicotinamide adenine dinucleotide - reduced + O2 => 5-hydroxyectoine + H2O + Nicotinamide adenine dinucleotide  (cytoplasm)
   Genes: SCI39.14

410. acyl-(acyl carrier protein):phosphate acyltransferase (C12:0)
   Dodecanoyl-[acyl-carrier protein] + H+ + Phosphate => acyl carrier protein + Dodecanoly-phosphate (n-C12:0)  (cytoplasm)

411. acyl-phosphate:glycerol-3-phosphate acyltransferase (C12:0)
   Dodecanoly-phosphate (n-C12:0) + Glycerol 3-phosphate => 1-dodecanoyl-sn-glycerol 3-phosphate + H+ + Phosphate  (cytoplasm)

412. 1-tetradecanoyl-sn-glycerol 3-phosphate O-acyltransferase (n-C12:0), EC 2.3.1.51
   1-dodecanoyl-sn-glycerol 3-phosphate + Dodecanoyl-[acyl-carrier protein] => acyl carrier protein + 1,2-didodecanoyl-sn-glycerol 3-phosphate  (cytoplasm)
   Genes: SCM10.08c or 2SCG4.01 or 2SCG1.03 or SCL24.02 or 2SCI34.12c or SC6E10.16c

413. acylphosphatase (C12:0), EC 3.6.1.7
   Dodecanoly-phosphate (n-C12:0) + H2O => Dodecanoate (n-C12:0) + 2 H+ + Phosphate  (cytoplasm)
   Genes: SC7A1.20

414. fatty-acid-CoA ligase (dodecanoate), EC 6.2.1.3
   ATP + Coenzyme A + Dodecanoate (n-C12:0) => AMP + Dodecanoyl-CoA (n-C12:0CoA) + Diphosphate  (cytoplasm)
   Genes: SC2G5.17 or SC2G5.16 or SC6G10.04 or SCC24.15 or SCC77.28c or SCC46.05c or SCE36.03 or 2SC10A7.10 or StBAC16H6.18c or SC4B5.02c or SC6F7.21 or SC7A12.11 or SCO4503 or SCO6790

415. fatty-acid-CoA thioesterase (dodecanoate), EC 3.1.2.2
   Dodecanoyl-CoA (n-C12:0CoA) + H2O => Coenzyme A + Dodecanoate (n-C12:0) + H+  (cytoplasm)
   Genes: SCG8A.07 or SCO2773

416. acyl-(acyl carrier protein):phosphate acyltransferase (C14:0)
   H+ + Tetradecanoyl-[acp] + Phosphate => acyl carrier protein + Tetradecanoyl-phosphate (n-C14:0)  (cytoplasm)

417. acyl-phosphate:glycerol-3-phosphate acyltransferase (C14:0)
   Glycerol 3-phosphate + Tetradecanoyl-phosphate (n-C14:0) => 1-tetradecanoyl-sn-glycerol 3-phosphate + H+ + Phosphate  (cytoplasm)

418. 1-tetradecanoyl-sn-glycerol 3-phosphate O-acyltransferase (n-C14:0), EC 2.3.1.51
   1-tetradecanoyl-sn-glycerol 3-phosphate + Tetradecanoyl-[acp] => acyl carrier protein + 1,2-ditetradecanoyl-sn-glycerol 3-phosphate  (cytoplasm)
   Genes: SCM10.08c or 2SCG4.01 or 2SCG1.03 or SCL24.02 or 2SCI34.12c or SC6E10.16c

419. acylphosphatase (C14:0), EC 3.6.1.7
   H2O + Tetradecanoyl-phosphate (n-C14:0) => 2 H+ + Phosphate + tetradecanoate (n-C14:0)  (cytoplasm)
   Genes: SC7A1.20

420. fatty-acid-CoA ligase (tetradecanoate), EC 6.2.1.3
   ATP + Coenzyme A + tetradecanoate (n-C14:0) => AMP + Diphosphate + Tetradecanoyl-CoA (n-C14:0CoA)  (cytoplasm)
   Genes: SC2G5.17 or SC2G5.16 or SC6G10.04 or SCC24.15 or SCC77.28c or SCC46.05c or SCE36.03 or 2SC10A7.10 or StBAC16H6.18c or SC4B5.02c or SC6F7.21 or SC7A12.11 or SCO4503 or SCO6790

421. fatty-acid-CoA thioesterase (tetradecanoate), EC 3.1.2.2
   H2O + Tetradecanoyl-CoA (n-C14:0CoA) => Coenzyme A + H+ + tetradecanoate (n-C14:0)  (cytoplasm)
   Genes: SCG8A.07 or SCO2773

422. acyl-(acyl carrier protein):phosphate acyltransferase (C16:0)
   H+ + Hexadecanoyl-[acp] + Phosphate => acyl carrier protein + Hexadecanoyl-phosphate (n-C16:0)  (cytoplasm)

423. acyl-phosphate:glycerol-3-phosphate acyltransferase (C16:0)
   Glycerol 3-phosphate + Hexadecanoyl-phosphate (n-C16:0) => 1-hexadecanoyl-sn-glycerol 3-phosphate + H+ + Phosphate  (cytoplasm)

424. 1-hexadecanoyl-sn-glycerol 3-phosphate O-acyltransferase (n-C16:0), EC 2.3.1.51
   1-hexadecanoyl-sn-glycerol 3-phosphate + Hexadecanoyl-[acp] => acyl carrier protein + 1,2-dihexadecanoyl-sn-glycerol 3-phosphate  (cytoplasm)
   Genes: SCM10.08c or 2SCG4.01 or 2SCG1.03 or SCL24.02 or 2SCI34.12c or SC6E10.16c

425. acylphosphatase (C16:0), EC 3.6.1.7
   H2O + Hexadecanoyl-phosphate (n-C16:0) => 2 H+ + Hexadecanoate (n-C16:0) + Phosphate  (cytoplasm)
   Genes: SC7A1.20

426. Glycerophosphodiester phosphodiesterase (Glycerophosphoserine), EC 3.1.4.46
   Glycerophosphoserine + H2O => Glycerol 3-phosphate + H+ + L-Serine  (cytoplasm)
   Genes: 2SCG4.06 or SC6D7.20c or SCBAC25E3.13c or SC6A9.06

427. Glycerol-3-phosphate dehydrogenase, EC 1.1.5.3
   Glycerol 3-phosphate + Ubiquinone => Dihydroxyacetone phosphate + ubiquinol-8  (cytoplasm)
   Genes: SCO0670 or SCI52.03 or SCD63.06 or (SC8F11.31 and SC8F11.32)

428. Glycerophosphodiester phosphodiesterase (Glycerophosphoserine), EC 3.1.4.46
   Glycerophosphoserine + H2O => Glycerol 3-phosphate + H+ + L-Serine  (extracellular)
   Genes: SCO1565 or SC3C9.03 or SC5F1.04c

429. Glycerophosphodiester phosphodiesterase (Glycerophosphoglycerol), EC 3.1.4.46
   Glycerophosphoglycerol + H2O => Glycerol 3-phosphate + Glycerol + H+  (cytoplasm)
   Genes: 2SCG4.06 or SC6D7.20c or SCBAC25E3.13c or SC6A9.06

430. Glycerophosphodiester phosphodiesterase (Glycerophosphoglycerol), EC 3.1.4.46
   Glycerophosphoglycerol + H2O => Glycerol 3-phosphate + Glycerol + H+  (extracellular)
   Genes: SCO1565 or SC3C9.03 or SC5F1.04c

431. Glycerophosphodiester phosphodiesterase (Glycerophosphoinositol), EC 3.1.4.44
   sn-Glycero-3-phospho-1-inositol + H2O => Glycerol 3-phosphate + H+ + myo-Inositol  (cytoplasm)
   Genes: 2SCG4.06 or SC6D7.20c or SCBAC25E3.13c or SC6A9.06

432. Glycerophosphodiester phosphodiesterase (Glycerophosphoinositol), EC 3.1.4.44
   sn-Glycero-3-phospho-1-inositol + H2O => Glycerol 3-phosphate + H+ + myo-Inositol  (extracellular)
   Genes: SCO1565 or SC3C9.03 or SC5F1.04c

433. Triacylglycerol synthase (n-C12:0), EC 2.3.1.20
   1,2-Diacyl-sn-glycerol (didodecanoyl, n-C12:0) + Dodecanoyl-[acyl-carrier protein] => acyl carrier protein + Triacylglycerol (tridodecanoyl, n-C12:0)  (cytoplasm)

434. Triacylglycerol synthase (n-C14:0), EC 2.3.1.20
   1,2-Diacyl-sn-glycerol (ditetradecanoyl, n-C14:0) + Tetradecanoyl-[acp] => acyl carrier protein + Triacylglycerol (tritetradecanoyl, n-C14:0)  (cytoplasm)

435. Triacylglycerol synthase (n-C16:0), EC 2.3.1.20
   1,2-Diacyl-sn-glycerol (dihexadecanoyl, n-C16:0) + Hexadecanoyl-[acp] => acyl carrier protein + Triacylglycerol (trihexadecanoyl, n-C16:0)  (cytoplasm)

436. glycogen synthase (ADPGlc), EC 2.4.1.21
   ADPglucose => ADP + Glycogen + H+  (cytoplasm)
   Genes: SCO0962

437. 1,4-alpha-glucan branching enzyme (glycogen -> bglycogen), EC 2.4.1.18
   Glycogen => branching glycogen  (cytoplasm)
   Genes: SCO5440 or glgBII

438. glycogen phosphorylase, EC 2.4.1.1
   branching glycogen + Phosphate => D-Glucose 1-phosphate  (cytoplasm)
   Genes: SCO5444

439. Maltodextrin phosphorylase (maltopentaose), EC 2.4.1.1
   Maltopentaose + Phosphate <=> D-Glucose 1-phosphate + Maltotetraose  (cytoplasm)
   Genes: SCO5444

440. Maltodextrin phosphorylase (maltohexaose), EC 2.4.1.1
   Maltohexaose + Phosphate <=> D-Glucose 1-phosphate + Maltopentaose  (cytoplasm)
   Genes: SCO5444